UDP-4-deoxy-4-formamido-beta-L-arabinose biosynthesis in Salmonella schwarzengrund (strain CVM19633)

Class: Nucleotide-sugar biosynthesis

Sub-pathway: UDP-4-deoxy-4-formamido-beta-L-arabinose from UDP-alpha-D-glucuronate
Step 1 of 3: Bifunctional polymyxin resistance protein ArnA, gene arnA (SeSA_A2527), UniProt B4TPI2, EC 2.1.2.13, 1.1.1.305
  UDP-alpha-D-glucuronate + NAD(+) = UDP-beta-L-threo-pentopyranos-4-ulose + CO2 + NADH [RHEA:24702]
  UDP-4-amino-4-deoxy-beta-L-arabinose + (6R)-10-formyltetrahydrofolate = UDP-4-deoxy-4-formamido-beta-L-arabinose + (6S)-5,6,7,8-tetrahydrofolate + H(+) [RHEA:24706]
  Evidence for the pathway: by sequence model
Step 2 of 3: UDP-4-amino-4-deoxy-L-arabinose--oxoglutarate aminotransferase, gene arnB (SeSA_A2525), UniProt B4TPI0, EC 2.6.1.87
  UDP-4-amino-4-deoxy-beta-L-arabinose + 2-oxoglutarate = UDP-beta-L-threo-pentopyranos-4-ulose + L-glutamate [RHEA:24710]
  Cofactors: pyridoxal 5'-phosphate
  Evidence for the pathway: by sequence model
Step 3 of 3: Bifunctional polymyxin resistance protein ArnA, gene arnA (SeSA_A2527), UniProt B4TPI2, EC 2.1.2.13, 1.1.1.305
  UDP-alpha-D-glucuronate + NAD(+) = UDP-beta-L-threo-pentopyranos-4-ulose + CO2 + NADH [RHEA:24702]
  UDP-4-amino-4-deoxy-beta-L-arabinose + (6R)-10-formyltetrahydrofolate = UDP-4-deoxy-4-formamido-beta-L-arabinose + (6S)-5,6,7,8-tetrahydrofolate + H(+) [RHEA:24706]
  Evidence for the pathway: by sequence model
